Functional roles, each with the reactions it catalyses.

Fructokinase (EC 2.7.1.4)
  rxn00547: ATP + D-Fructose <=> ADP + H+ + D-fructose-6-phosphate
Acetylglutamate kinase (EC 2.7.2.8)
  rxn01917: ATP + N-Acetyl-L-glutamate <=> ADP + n-acetylglutamyl-phosphate
Cobalt-precorrin-6x reductase (EC 1.3.1.54)
  rxn03492: NADP + Precorrin 6B <=> NADPH + H+ + Precorrin 6A
  rxn04050: NADPH + 2 H+ + Cobalt-precorrin 6 <=> NADP + Cobalt-precorrin 6B
Prolyl-tRNA synthetase (EC 6.1.1.15)
  rxn13782: (nothing) <=> Protein biosynthesis
Helicase PriA essential for oriC/DnaA-independent DNA replication
  rxn13783: (nothing) <=> DNA replication
Single-stranded DNA-binding protein
  rxn13783: (nothing) <=> DNA replication

These steps belong to the SEED subsystem slr0575.
Class: Experimental Subsystems